hypothetical protein (PA2984)

Organism: Pseudomonas aeruginosa PAO1
Location: Cytoplasmic Membrane
General function: establishment of competence for transformation

Gene Ontology
Component: integral component of membrane
Process: establishment of competence for transformation